The therapeutic mechanisms of nano-NIC in advanced prostate cancer with bone metastasis, highlighting enhanced ECM-targeting and improved efficacy
A Strategic
Antimetastatic Solution for Bone-Targeting
Prostate Cancer via Nanoengineered Niclosamide. Sanoj Rejinold N, et al. Nano Lett. 2025 Jul 14;25(30). PMC12314900, F1

Schematic illustration of the therapeutic mechanisms of nano-NIC in advanced prostate cancer with bone metastasis, highlighting enhanced ECM-targeting and improved efficacy. The nano-NIC, optimized for size, surface charge, and bioavailability, demonstrates efficient systemic circulation and preferential accumulation within the prostate tumor microenvironment (TME). This facilitates superior interaction with extracellular matrix (ECM) components, promoting ECM remodeling and alleviating stromal barriers to drug penetration. In the context of prostate cancer, nano-NIC disrupts epithelial–mesenchymal transition (EMT) and metastatic signaling by suppressing key pro-inflammatory cytokines (IL-1β, IL-6, TNFα) and inhibiting STAT3 and TGF-β signaling pathways, thereby reducing the activation of cancer-associated fibroblasts (CAFs). Furthermore, it downregulates the mTOR/mTORC1 and Wnt/β-catenin pathways, which are critical for prostate cancer cell proliferation, stemness, and metabolic adaptation. Importantly, nano-NIC inhibits osteoclastogenesis and interferes with the vicious cycle of bone metastasis, providing protection against skeletal colonizationa major complication in advanced prostate cancer. In contrast, unformulated (pristine) NIC exhibits a poor systemic bioavailability and limited therapeutic action. This schematic underscores how nanohybrid transforms NIC into a potent, multifunctional agent with enhanced distribution, ECM modulation, and targeted antimetastatic efficacy in bone-invading prostate cancer. (The image was created using Biorender.com)
